Thrombospondin 3 complex
Organism: Homo sapiens
Complex Portal accession: CPX-1789
Assembly: Homopentamer

Secreted glycoprotein that functions during the tissue remodeling that is associated with development, wound healing, synaptogenesis, angiogenesis, and cancer. Through its interactions with proteins and proteoglycans, such as glycosaminoglycans, low density lipoprotein receptor-related protein-1, various integrins, calreticulin, and fibrinogen, TSP-3 functions at the interface of the cell membrane and the extracellular matrix to regulate matrix structure and cellular behaviour.

Gene Ontology: endothelial cell-cell adhesion (GO:0071603); collagen binding (GO:0005518); thrombospondin complex (GO:1990341); integrin binding (GO:0005178); calcium ion binding (GO:0005509)

Components:
THBS3 (Thrombospondin-3, UniProt P49746), 5 copies

Evidence: biological system reconstruction evidence based on inference from background scientific knowledge used in manual assertion (ECO:0005547)
References: PMID 15094115